References for 2.B.89. The 1,3-Bis(Benzimidazol-2-yl)Benzene Derivative (BBBD) Family (TC 2.B.89)
============================================================

Davis, J.T., P.A. Gale, and R. Quesada. (2020). Advances in anion transport and supramolecular medicinal chemistry. Chem Soc Rev. [Epub: Ahead of Print]